MNXR116767: thioglucosidase

Reaction: D-glucose + (Z)-N-(sulfonatooxy)prop-2-enimidothioate + H(+) = sinigrin + H2O
Mass and charge balanced.
Compounds:
- D-glucose (MNXM1364061; chebi:4167), C6H12O6, charge 0, SMILES OC[C@H]1OC(O)[C@H](O)[C@@H](O)[C@@H]1O
- (Z)-N-(sulfonatooxy)prop-2-enimidothioate (MNXM14349; chebi:183062), C4H5NO4S2, charge -2, SMILES C=CC/C([S-])=N/OS(=O)(=O)[O-]
- H(+) (MNXM1; mnx:PROTON), H, charge 1, SMILES [H+]
- sinigrin (MNXM1371102; chebi:9162), C10H16NO9S2, charge -1, SMILES C=CC/C(=N/OS(=O)(=O)[O-])S[C@@H]1O[C@H](CO)[C@@H](O)[C@H](O)[C@H]1O
- H2O (WATER; mnx:WATER), H2O, charge 0, SMILES [H]O[H]
EC numbers: 3.2.1.147 (thioglucosidase)

The same reaction in each source database:
- MetaCyc RXN-11183: sinigrin + H2O => N-(sulfonatooxy)prop-2-enimidothioate + D-glucopyranose + H+
- Rhea 69248: sinigrin + H2O = (Z)-N-(sulfonatooxy)prop-2-enimidothioate + D-glucose + H(+)
- ModelSEED rxn48230: H2O + Sinigrin = D-Glucose + H+ + 2-propenyl-thiohydroximate-O-sulfate
